Rad23b (MGI:MGI:105128)
Organism: Mus musculus
Type: Gene Ontology causal activity model

Annotated activities:
- Rad23b acts causally upstream of or within spermatogenesis [mutant phenotype: PMID 11809813]
- Rad23b acts causally upstream of or within DNA damage response [direct assay: PMID 12815074]
- Rad23b acts causally upstream of or within cellular response to interleukin-7 [direct assay: PMID 29581031]